Relations of Homo sapiens LINC02906 in Comparative Toxicogenomics Database, through Pathway Commons

LINC02906 is affected by aflatoxin B1 [PMID 30157460]; propanal [PMID 26079696]; sodium arsenite [PMID 29301061, 32844245].